9-lipoxygenase and 9-hydroperoxide lyase pathway (MetaCyc pathway; reactions matched in BKMS-react)

- linoleate 9S-lipoxygenase (EC 1.13.11.58) [Mus musculus Alox8; Arabidopsis thaliana LOX1, LOX5]; linoleate 9/13-lipoxygenase (EC 1.13.11.B6): linoleate + O2 = (9S,10E,12Z)-9-hydroperoxy-10,12-octadecadienoate
   note: natural substrates
   ids: KEGG R07057; MetaCyc RXN-8495; BRENDA BR49245
- linoleate 13S-lipoxygenase (EC 1.13.11.12) [Homo sapiens ALOX15; Mus musculus Alox15; Arabidopsis thaliana LOX2, LOX3, LOX4, LOX6]; linoleate 9S-lipoxygenase (EC 1.13.11.58) [Mus musculus Alox8; Arabidopsis thaliana LOX1, LOX5]: alpha-linolenate + O2 = (9S,10E,12Z,15Z)-9-hydroperoxy-10,12,15-octadecatrienoate
   note: natural substrates
   ids: KEGG R07864; MetaCyc RXN-8497; BRENDA BS408370
-  (EC 4.2.1.M17): (9S)-HPODE = 9-oxononanoate + (E)-2-nonen-1-al
   note: natural substrates
   ids: MetaCyc RXN-8502
-  (EC 4.2.1.M17): 9(S)-HpOTre = 9-oxononanoate + (2E,6Z)-non-2,6-dienal
   note: natural substrates
   ids: MetaCyc RXN-8503
Gene names in square brackets are Swiss-Prot proteins with that EC number.